# Terbinafine hydrochloride (JP19/USP)
KEGG drug D02219
Also called: Lamisil (TN)

Properties
  Formula: C21H25N. HCl
  Exact mass: 327.1754
  Mol weight: 327.89

Efficacy
  Antifungal, Ergosterol biosynthesis inhibitor

Diseases
  Onychomycosis
  Tinea unguium
  Tinea capitis

Targets
  squalene epoxidase

Pathways of the targets
  Steroid biosynthesis (ko00100)

Metabolism
  Enzyme: CYP2C9, CYP1A2, CYP3A4, CYP2C8, CYP2C19

Interactions
  CYP inhibition: CYP2D6

Class
  Metabolizing enzyme substrate
  DG01892  CYP1A2 substrate
  DG02918  CYP2C8 substrate
  DG01642  CYP2C9 substrate
  DG01639  CYP2C19 substrate
  DG01633  CYP3A/CYP3A4 substrate
  DG02913  CYP3A4 substrate
  Metabolizing enzyme inhibitor
  DG01645  CYP2D6 inhibitor

Products
  TERBINAFINE (A-S Medication Solutions), TERBINAFINE (A-S Medication Solutions), TERBINAFINE (American Health Packaging), TERBINAFINE (Aurobindo Pharma Limited), TERBINAFINE (Bryant Ranch Prepack), TERBINAFINE (Bryant Ranch Prepack), TERBINAFINE (Chartwell RX), TERBINAFINE (Cipla USA), TERBINAFINE (Exelan Pharmaceuticals), TERBINAFINE (NorthStar Rx LLC), TERBINAFINE (NuCare Pharmaceuticals), TERBINAFINE (PD-Rx Pharmaceuticals), TERBINAFINE (Preferred Pharmaceuticals), TERBINAFINE (Proficient Rx LP), TERBINAFINE (Proficient Rx LP), TERBINAFINE (Proficient Rx LP), TERBINAFINE (REMEDYREPACK), TERBINAFINE (REMEDYREPACK), TERBINAFINE (REMEDYREPACK), TERBINAFINE (direct rx), TERBINAFINE HYDROCHLORIDE (A-S Medication Solutions), TERBINAFINE HYDROCHLORIDE (A-S Medication Solutions), TERBINAFINE HYDROCHLORIDE (Amici Pharma), TERBINAFINE HYDROCHLORIDE (Aphena Pharma Solutions - Tennessee), TERBINAFINE HYDROCHLORIDE (Bionpharma), TERBINAFINE HYDROCHLORIDE (Breckenridge Pharmaceutical), TERBINAFINE HYDROCHLORIDE (Bryant Ranch Prepack), TERBINAFINE HYDROCHLORIDE (Bryant Ranch Prepack), TERBINAFINE HYDROCHLORIDE (Bryant Ranch Prepack), TERBINAFINE HYDROCHLORIDE (Bryant Ranch Prepack), TERBINAFINE HYDROCHLORIDE (Cipla USA), TERBINAFINE HYDROCHLORIDE (Dr.Reddys Laboratories Limited), TERBINAFINE HYDROCHLORIDE (Golden State Medical Supply), TERBINAFINE HYDROCHLORIDE (Northwind Health Company), TERBINAFINE HYDROCHLORIDE (NuCare Pharmaceuticals), TERBINAFINE HYDROCHLORIDE (NuCare Pharmaceuticals), TERBINAFINE HYDROCHLORIDE (NuCare Pharmaceuticals), TERBINAFINE HYDROCHLORIDE (PD-Rx Pharmaceuticals), TERBINAFINE HYDROCHLORIDE (Proficient Rx LP), TERBINAFINE HYDROCHLORIDE (Proficient Rx LP), TERBINAFINE HYDROCHLORIDE (Proficient Rx LP), TERBINAFINE HYDROCHLORIDE (REMEDYREPACK)

Classification
  Anatomical Therapeutic Chemical (ATC) classification > D DERMATOLOGICALS > D01 ANTIFUNGALS FOR DERMATOLOGICAL USE > D01A ANTIFUNGALS FOR TOPICAL USE > D01AE Other antifungals for topical use > D01AE15 Terbinafine
  Anatomical Therapeutic Chemical (ATC) classification > D DERMATOLOGICALS > D01 ANTIFUNGALS FOR DERMATOLOGICAL USE > D01B ANTIFUNGALS FOR SYSTEMIC USE > D01BA Antifungals for systemic use > D01BA02 Terbinafine
  USP drug classification > Antifungals > Terbinafine
  USP drug classification > Dermatological Agents > Topical Anti-infectives > Antifungals, Dermatological > Terbinafine
  Therapeutic category of drugs in Japan > 2  Agents affecting individual organs > 26  Epidermides > 265  Antiparasitic dermatosis agents > 2659  Others
  Therapeutic category of drugs in Japan > 6  Agents against pathologic organisms and parasites > 62  Chemotherapeutics > 629  Miscellaneous > 6290  Miscellaneous
  Classification of Japanese OTC drugs > Agents for integumentary system > 58 Ringworm drugs
  Risk category of Japanese OTC drugs > Designated second-class OTC drugs > Inorganic and organic chemicals > Terbinafine
  Risk category of Japanese OTC drugs > Second-class OTC drugs > Inorganic and organic chemicals > Terbinafine
  Drug groups > Metabolizing enzyme substrate > DG01892  CYP1A2 substrate > DG00375  Terbinafine
  Drug groups > Metabolizing enzyme substrate > DG02918  CYP2C8 substrate > DG00375  Terbinafine
  Drug groups > Metabolizing enzyme substrate > DG01642  CYP2C9 substrate > DG00375  Terbinafine
  Drug groups > Metabolizing enzyme substrate > DG01639  CYP2C19 substrate > DG00375  Terbinafine
  Drug groups > Metabolizing enzyme substrate > DG01633  CYP3A/CYP3A4 substrate > DG02913  CYP3A4 substrate > DG00375  Terbinafine
  Drug groups > Metabolizing enzyme inhibitor > DG01645  CYP2D6 inhibitor > DG00375  Terbinafine
  Antimicrobials > Antifungals > Ergosterol biosynthesis inhibitor > Other ergosterol biosynthesis inhibitor
  Drugs listed in the Japanese Pharmacopoeia > Chemicals
  Drug metabolizing enzymes and transporters [br08309.html] > Drug metabolizing enzymes
  Rx-to-OTC switch list in the USA [br08315.html]
  Rx-to-OTC switch list in Japan [br08314.html]

Comment
  Allylamine derivative
  Therapeutic category: 2659 6290
  ATC code: D01AE15 D01BA02
  Chemical structure group: DG00375
  Product (DG00375): D02219<JP/US>

Cross-references
  CAS: 78628-80-5
  PubChem: 7849278
  ChEBI: 77614
  LigandBox: D02219
  NIKKAJI: J257.267B
